MIR10B (microRNA 10b)
Signalling relations curated in SPIKE. Organism: Homo sapiens.

Downstream: MIR10B inhibits (-) KLF4. Luciferase activity assay [Tian 2010, PMID 20075075]
Downstream: MIR10B inhibits (-) HOXD10. Western blot [Ma 2007, PMID 17898713]